MNXR198265: 3-methylcatechol:oxygen 2,3-oxidoreductase(decyclizing)

Reaction: 3-methylcatechol + O2 = 2-Hydroxy-6-keto-2,4-heptadienoate
Mass and charge balanced.
Compounds:
- 3-methylcatechol (MNXM1064; chebi:18404), C7H8O2, charge 0, SMILES CC1=CC=CC(O)=C1O
- O2 (MNXM735438; chebi:15379), O2, charge 0, SMILES O=O
- 2-Hydroxy-6-keto-2,4-heptadienoate (MNXM1363901; keggC:C06210), C7H8O4, charge 0, SMILES CC(=O)/C=C\C=C(\O)C(=O)O
EC numbers: 1.13.11.-; 1.13.11.16 (3-carboxyethylcatechol 2,3-dioxygenase); 1.13.11.2 (catechol 2,3-dioxygenase); 1.13.11.39 (biphenyl-2,3-diol 1,2-dioxygenase)

The same reaction in each source database:
- KEGG R04089 (3-methylcatechol:oxygen 2,3-oxidoreductase(decyclizing)): 2,3-Dihydroxytoluene + Oxygen <=> 2-Hydroxy-6-keto-2,4-heptadienoate
- SABIO-RK 3817: O2 + 2,3-Dihydroxytoluene = 2-Hydroxy-6-keto-2,4-heptadienoate
